Organism: Saccharomyces cerevisiae S288C
Source: YHTP2008, clusters from affinity purification and mass spectrometry

Subunits:
1. PEA2
2. SPA2

Related known complex: polarisome complex 

Complex: High-throughput cluster 366